A drug

Properties
Formula: C46H62N4O11
Exact mass: 846.4415
Mol weight: 847.00

Efficacy
Antibacterial (antimycobacterial), RNA polymerase inhibitor

Targets
DNA-directed RNA polymerase

Pathways of the targets
RNA polymerase (ko03020)

Metabolism
Enzyme: CYP3A4

Interactions
CYP induction: CYP3A

Class
Antibacterial
DG01966  Antitubercular
DG01598  Rifamycin antibiotic
Metabolizing enzyme substrate
DG01633  CYP3A/CYP3A4 substrate
DG02913  CYP3A4 substrate
Metabolizing enzyme inducer
DG02853  CYP3A/CYP3A4 inducer

This drug is Rifabutin (JAN/USP/INN).
KEGG drug D00424
Also called: Mycobutin (TN)

Classification
Anatomical Therapeutic Chemical (ATC) classification > J ANTIINFECTIVES FOR SYSTEMIC USE > J04 ANTIMYCOBACTERIALS > J04A DRUGS FOR TREATMENT OF TUBERCULOSIS > J04AB Antibiotics > J04AB04 Rifabutin
USP drug classification > Antimycobacterials > Antimycobacterials, Other > Rifabutin
Therapeutic category of drugs in Japan > 6  Agents against pathologic organisms and parasites > 61  Antibiotics > 616  Acting mainly on acid-fast bacteria > 6169  Others
Drug groups > Antibacterial > DG01966  Antitubercular > DG01598  Rifamycin antibiotic
Drug groups > Metabolizing enzyme substrate > DG01633  CYP3A/CYP3A4 substrate > DG02913  CYP3A4 substrate
Drug groups > Metabolizing enzyme inducer > DG02853  CYP3A/CYP3A4 inducer
Antimicrobials > Antibacterials > Nucleic acid synthesis inhibitor > Rifamycin
Antimicrobials abbreviations > Antibacterials > Nucleic acid synthesis inhibitor > Rifamycin
New drug approvals in Japan [br08318.html] > Drugs with new active ingredients
Drug metabolizing enzymes and transporters [br08309.html] > Drug metabolizing enzymes

Comment
Rifamycin derivative
Same as: C07235
Therapeutic category: 6169
ATC code: J04AB04
Product: D00424<JP/US>
Product (mixture): D11858<US>

Cross-references
CAS: 72559-06-9
PubChem: 7847490
ChEBI: 45367
PDB-CCD: RBT[PDBj]
LigandBox: D00424
J-GLOBAL: J342.306I
